Reaction catalysed:
- trimethylamine + NADPH + O2 = trimethylamine N-oxide + NADP(+) + H2O
Rhea reactions: trimethylamine + NADPH + O2 = trimethylamine N-oxide + NADP(+) + H2O (RHEA:31979)
Cofactors recorded on its proteins: FAD (22)

Swiss-Prot proteins (22 in 17 organisms):
- Bos taurus (Bovine): FMO3 (Q8HYJ9)
- Canis lupus familiaris (Dog) (Canis familiaris): FMO1 (Q95LA2), FMO3 (Q95LA1)
- Cavia porcellus (Guinea pig): FMO3 (P49328)
- Homo sapiens (Human): FMO1 (Q01740), FMO3 (P31513)
- Macaca mulatta (Rhesus macaque): FMO3 (Q8SPQ7)
- Methylocella silvestris (strain DSM 15510 / CIP 108128 / LMG 27833 / NCIMB 13906 / BL2): tmm (B8EIZ7)
- Mus musculus (Mouse): Fmo1 (P50285), Fmo3 (P97501)
- Myroides profundi: Mptmm (A0A0B5RNJ4)
- Oryctolagus cuniculus (Rabbit): FMO1 (P17636), FMO3 (P32417)
- Pan troglodytes (Chimpanzee): FMO3 (Q7YS44)
- Pelagibacter sp. (strain HTCC7211): tmm (B6BQB2)
- Pelagibacter ubique (strain HTCC1002): tmm (Q1V023)
- Rattus norvegicus (Rat): Fmo1 (P36365), Fmo3 (Q9EQ76)
- Roseovarius nubinhibens (strain ATCC BAA-591 / DSM 15170 / ISM): tmm (A3SLM3)
- Roseovarius sp. (strain 217): tmm (A3VVZ4)
- Ruegeria pomeroyi (strain ATCC 700808 / DSM 15171 / DSS-3) (Silicibacter pomeroyi): tmm (Q5LT63)
- Sus scrofa (Pig): FMO1 (P16549)

This is EC 1.14.13.148, trimethylamine monooxygenase.
Other names: flavin-containing monooxygenase 3
Class: Oxidoreductases (EC 1.-.-.-) > Acting on paired donors, with incorporation or reduction of molecular oxygen. The oxygen incorporated need not be derived from O2 (EC 1.14.-.-) > With NADH or NADPH as one donor, and incorporation of one atom of oxygen (EC 1.14.13.-)
Comments:
- The bacterial enzyme enables bacteria to use trimethylamine as the sole source of carbon and energy.
- The mammalian enzyme is involved in detoxification of trimethylamine.
- Mutations in the human enzyme cause the inheritable disease known as trimethylaminuria (fish odor syndrome).
